MNXR141317: L-threo-tetrahydrobiopterin:NADP+ oxidoreductase

Reaction: 2 H(+) (MNXM1) + 6-pyruvoyl-5,6,7,8-tetrahydropterin (MNXM722720) + 2 NADPH (MNXM738702) = 2 NADP(+) (MNXM5) + L-threo-tetrahydrobiopterin (MNXM723147)
Mass and charge balanced.
EC numbers: 1.1.1.325 (sepiapterin reductase (L-threo-7,8-dihydrobiopterin forming))

The same reaction in each source database:
- KEGG R09990 (L-threo-tetrahydrobiopterin:NADP+ oxidoreductase): L-threo-Tetrahydrobiopterin + 2 NADP+ <=> 6-Pyruvoyltetrahydropterin + 2 NADPH + 2 H+
- MetaCyc RXN-13030 (sepiapterin reductase [(6S)-tetrahydrobiopterin-forming]): (6R)-L-threo-5,6,7,8-tetrahydrobiopterin + 2 NADP+ <= (6R)-6-pyruvoyl-5,6,7,8-tetrahydropterin + 2 NADPH + 2 H+
- Rhea 32623: L-threo-tetrahydrobiopterin + 2 NADP(+) = 6-pyruvoyl-5,6,7,8-tetrahydropterin + 2 NADPH + 2 H(+)
- ModelSEED rxn16836 (L-threo-tetrahydrobiopterin:NADP+ oxidoreductase; R09990): 2 NADP + L-threo-Tetrahydrobiopterin = 2 NADPH + 2 H+ + 6-Pyruvoyltetrahydropterin
- ModelSEED rxn23329 (sepiapterin reductase [(6S)-tetrahydrobiopterin-forming]; RXN-13030.c): 2 NADP + (6S)-5,6,7,8-tetrahydrobiopterin = 2 NADPH + 2 H+ + 6-Pyruvoyltetrahydropterin
